Relations of Homo sapiens PCDHB11 in Comparative Toxicogenomics Database, through Pathway Commons

PCDHB11 is affected by 17beta-estradiol [PMID 31614463]; N(alpha)-methyl-L-tryptophan [PMID 31054353]; S-(1,2-dichlorovinyl)-L-cysteine [PMID 33725128]; acrylamide [PMID 28959563, 32763439]; aflatoxin B1 [PMID 27153756]; benzo[a]pyrene [PMID 27901495]; bisphenol A [PMID 25181051, 31715268]; butanal [PMID 26079696]; cisplatin [PMID 27392435]; cyclosporin A [PMID 20106945]; lead(0) [PMID 19921347]; methylisothiazolinone [PMID 31629900]; phenobarbital [PMID 19159669]; sunitinib [PMID 31533062]; valproic acid [PMID 29154799].